hexanoic acid
Homo sapiens, Comparative Toxicogenomics Database, MeSH C037652

Interactions in context:
- hexanoic acid inhibits the reaction [[DCXR protein co-treated with NADP] results in increased reduction of Diacetyl] (PMID 28595002)
